Ortholog: partner and localizer of BRCA2
KEGG ortholog K10897
Symbol: PALB2, FANCN

Pathways
Homologous recombination (map03440)
Fanconi anemia pathway (map03460)

Diseases
Pancreatic cancer (H00019)
Breast cancer (H00031)
Fanconi anemia (H00238)
Familial breast-ovarian cancer (H02531)

Functional classification
KEGG Orthology (KO) > Brite Hierarchies > Protein families: genetic information processing > DNA repair and recombination proteins
DNA repair and recombination proteins > Eukaryotic type > DSBR (double strand breaks repair) > HR (homologous recombination) > BRCA complex
DNA repair and recombination proteins > Eukaryotic type > DSBR (double strand breaks repair) > FA (Fanconi anemia) pathway > Downstream FA components

Genes in model organisms
Homo sapiens (human): PALB2
Mus musculus (house mouse): Palb2
Rattus norvegicus (rat): Palb2
Danio rerio (zebrafish): palb2

References
Xia B et al. Control of BRCA2 cellular and clinical functions by a nuclear partner, PALB2. Mol Cell 22:719-29 (2006) doi:10.1016/j.molcel.2006.05.022
